MNXR141753: 2-dehydro-3-deoxy-phosphogluconate/2-dehydro-3-deoxy-6-phosphogalactonate aldolase

Reaction: pyruvate (MNXM23) + glyceraldehyde (MNXM8672) = 2-dehydro-3-deoxy-D-gluconate (MNXM440)
Mass and charge balanced.
Compounds:
- pyruvate (MNXM23; chebi:15361), C3H3O3, charge -1, SMILES CC(=O)C(=O)[O-]
- glyceraldehyde (MNXM8672; chebi:5445), C3H6O3, charge 0, SMILES O=CC(O)CO
- 2-dehydro-3-deoxy-D-gluconate (MNXM440; chebi:57990), C6H9O6, charge -1, SMILES O=C([O-])C(=O)C[C@H](O)[C@H](O)CO
EC numbers: 4.1.2; 4.1.2.55 (2-dehydro-3-deoxy-phosphogluconate/2-dehydro-3-deoxy-6-phosphogalactonate aldolase)

The same reaction in each source database:
- SABIO-RK 7705: 2-Dehydro-3-deoxy-D-gluconate = Pyruvate + Glyceraldehyde
